Relations of Homo sapiens CD226 in Comparative Toxicogenomics Database, through Pathway Commons
Gene-to-gene relations here were derived automatically, often by joining two papers through a shared chemical. They need not mean that one gene acts on the other.

CD226 is affected by CGP 52608 [PMID 28238834]; Mercury [PMID 16823088]; Zinc deficiency [PMID 22171008]; aflatoxin B1 [PMID 27153756, 30157460]; aristolochic acid A [PMID 33212167]; benzo[a]pyrene [PMID 30157460, 30453624]; bisphenol A [PMID 31601247]; clothianidin [PMID 31626844]; fonofos [PMID 22847954]; nickel atom [PMID 25583101]; parathion [PMID 22847954]; progesterone [PMID 20864642]; sunitinib [PMID 31533062]; terbufos [PMID 22847954].
CD226 is in a complex with RORA.